3-phosphoinositide biosynthesis

Source: MetaCyc pathway diagram

Processes:
1. myo-inositol + a CDP-diacylglycerol => a 1-phosphatidyl-1D-myo-inositol + CMP + H+
   catalysed by: AtPIS1; CDP-diacylglycerol--inositol 3-phosphatidyltransferase [endoplasmic reticulum membrane] (needs or is activated by Mn2+ [endoplasmic reticulum membrane], Mg2+ [endoplasmic reticulum membrane]) (inhibited by phosphate [endoplasmic reticulum membrane], Ca2+ [endoplasmic reticulum membrane], Zn2+ [endoplasmic reticulum membrane], diphosphate [endoplasmic reticulum membrane]); phosphatidylinositol synthase
2. a 1-phosphatidyl-1D-myo-inositol + ATP => ADP + H+ + a 1-phosphatidyl-1D-myo-inositol 4-phosphate
   catalysed by: phosphatidylinositol 4-kinase type 2-alpha (inhibited by adenosine); phosphatidylinositol 4 kinase alpha; phosphatidylinositol 4-kinase type-2 beta [endoplasmic reticulum membrane]; phosphatidylinositol 4-kinase beta (inhibited by wortmanin)
3. a 1-phosphatidyl-1D-myo-inositol 4-phosphate + ATP => ADP + H+ + a 1-phosphatidyl-1D-myo-inositol 4,5-bisphosphate
   catalysed by: phosphatidylinositol-4-phosphate 5-kinase type 1 alpha (needs or is activated by spermine, a 1,2-diacyl-sn-glycerol 3-phosphate, heparin); phosphatidylinositol-4-phosphate 5-kinase, type 1 gamma (needs or is activated by a 2,3,4-saturated 1,2-diacyl-sn-glycerol 3-phosphate); phosphatidylinositol-4-phosphate 5-kinase, type 1 beta (needs or is activated by a 2,3,4-saturated 1,2-diacyl-sn-glycerol 3-phosphate)
4. ATP + a 1-phosphatidyl-1D-myo-inositol 4,5-bisphosphate => ADP + 1-phosphatidyl-1D-myo-inositol 3,4,5-trisphosphate + H+
   catalysed by: phosphatidylinositol 3-kinase class IA p110α/p85α (phosphatidylinositol 3-kinase regulatory subunit p85α, PI3K) (inhibited by wortmanin); phosphatidylinositol 3-kinase class IA p110δ/p85β (PI3K, phosphatidylinositol 3-kinase regulatory subunit p85β); phosphatidylinositol 3-kinase class IA p110β/p85γ (p55PIK, PI3K); phosphatidylinositol 3-kinase, class IB, p110γ/p101 (PI3K, FOAP-2); phosphatidylinositol 3-kinase, class IB, p110γ/p87 (PI3K, PIK3R6) (inhibited by wortmanin)
5. a 1-phosphatidyl-1D-myo-inositol 4-phosphate + ATP => ADP + a 1-phosphatidyl-1D-myo-inositol 3,4-bisphosphate + H+
   catalysed by: phosphatidylinositol 3-kinase C2 domain-containing beta polypeptide (needs or is activated by Mg2+, Ca2+) (inhibited by wortmanin); phosphoinositide-3-kinase, class 2, alpha polypeptide; phosphatidylinositol 3-kinase C2 domain-containing gamma polypeptide
6. ATP + a 1-phosphatidyl-1D-myo-inositol => H+ + ADP + a 1-phosphatidyl-1D-myo-inositol 3-phosphate
   catalysed by: phosphoinositide-3-kinase, class 3 (VPS34, phosphoinositide-3-kinase regulatory subunit p150) (needs or is activated by Mn2+) (inhibited by wortmanin)
7. H2O + 1-phosphatidyl-1D-myo-inositol 3,5-bisphosphate => phosphate + a 1-phosphatidyl-1D-myo-inositol 3-phosphate
   catalysed by: phosphatidylinositide phosphatase SAC1 [endoplasmic reticulum membrane]; Sac3; phosphatidylinositol 3,5-bisphosphate 5-phosphatase; YKL212W [endoplasmic reticulum membrane]; phosphatidylinositol 5-phosphatase
8. ATP + a 1-phosphatidyl-1D-myo-inositol 3-phosphate => 1-phosphatidyl-1D-myo-inositol 3,5-bisphosphate + H+ + ADP
   catalysed by: FYVE finger-containing phosphoinositide kinase; 1-phosphatidylinositol-3-phosphate 5-kinase

Identifier: PWY-6352
